# Lathosterol oxidase (SC5DL, UniProt O75845)

Organism: Homo sapiens
Cofactors: Iron
EC: 1.14.21.6

## Reactions catalysed
Lathosterol + NADPH + Oxygen <=> 7-Dehydrocholesterol + NADP + 2 Water
5a-Cholesta-7,24-dien-3b-ol + 2 Fe2+ + 2 Hydrogen Ion + Oxygen => 7-Dehydrodesmosterol + 2 Fe3+ + 2 Water
Lathosterol + 2 Fe2+ + 2 Hydrogen Ion + Oxygen => 7-Dehydrocholesterol + Fe3+ + 2 Water

## Function
Catalyzes a dehydrogenation to introduce C5-6 double bond into lathosterol.